Participants:
- N-formylmethanofuran [N-formylmethanofuran(5−)]: CHEBI:57727; formula C35H39N4O16, charge -5; SMILES O=CNCc1cc(COc2ccc(CCNC(=O)CC[C@H](NC(=O)CC[C@H](NC(=O)CC[C@H](C(=O)[O-])[C@@H](CCC(=O)[O-])C(=O)[O-])C(=O)[O-])C(=O)[O-])cc2)co1
- H2O [water]: CHEBI:15377; formula H2O, charge 0; SMILES O
- methanofuran [methanofuranate(4−)]: CHEBI:58151; formula C34H40N4O15, charge -4; SMILES [NH3+]Cc1cc(COc2ccc(CCNC(=O)CC[C@H](NC(=O)CC[C@H](NC(=O)CC[C@H](C(=O)[O-])[C@@H](CCC(=O)[O-])C(=O)[O-])C(=O)[O-])C(=O)[O-])cc2)co1
- formate: CHEBI:15740; formula CHO2, charge -1; SMILES O=C[O-]
Reaction SMILES (left to right): O=CNCC1=CC(COC2=CC=C(CCNC(=O)CC[C@H](NC(=O)CC[C@H](NC(=O)CC[C@H](C(=O)[O-])[C@@H](CCC(=O)[O-])C(=O)[O-])C(=O)[O-])C(=O)[O-])C=C2)=CO1.[H]O[H]>>[NH3+]CC1=CC(COC2=CC=C(CCNC(=O)CC[C@H](NC(=O)CC[C@H](NC(=O)CC[C@H](C(=O)[O-])[C@@H](CCC(=O)[O-])C(=O)[O-])C(=O)[O-])C(=O)[O-])C=C2)=CO1.[H]C(=O)[O-]
Status: approved, chemically balanced.

Enzymes curated in Swiss-Prot (1 proteins, 1 organisms):
- Methylorubrum extorquens (strain ATCC 14718 / DSM 1338 / JCM 2805 / NCIMB 9133 / AM1) (Methylobacterium extorquens): fhcA, Formyltransferase/hydrolase complex Fhc subunit A (C5B137)

Literature: PMID:12123819

These participants make up RHEA:24686: N-formylmethanofuran + H2O = methanofuran + formate
Cross-references: KEGG R08060
